CDC5L (cell division cycle 5 like)
Homo sapiens, CollecTRI2

Regulator class: DNA-binding transcription factor
Content: signed links from curated resources and from text mining of abstracts (ExTRI2); counts in brackets are statements of an increase or a decrease

Activated targets (12):
- COL2A1 (collagen type II alpha 1 chain): ExTRI2 (2 up, 0 down); PMID 34298017
- RAD17 (RAD17 checkpoint clamp loader component): ExTRI2; PMID 19633697
- MUS81 (MUS81 structure-specific endonuclease subunit): ExTRI2 (2 up, 0 down); PMID 23810555, 32504558
- MELTF (melanotransferrin): ExTRI2; PMID 10466807
- FAH (fumarylacetoacetate hydrolase): ExTRI2; PMID 29371990
- SOX9 (SRY-box transcription factor 9): ExTRI2 (2 up, 0 down); PMID 34298017
- CDC14A (cell division cycle 14A): ExTRI2; PMID 25706236, 11404483
- EXO1 (exonuclease 1): ExTRI2; PMID 32504558
- EME1 (essential meiotic structure-specific endonuclease 1): ExTRI2 (2 up, 0 down); PMID 23810555, 32504558
- PEAK1 (pseudopodium enriched atypical kinase 1): ExTRI2; PMID 32167655
- CHEK1 (checkpoint kinase 1): ExTRI2; PMID 19633697
- FANCD2 (FA complementation group D2): ExTRI2; PMID 19633697

Repressed targets (5):
- WEE1 (WEE1 G2 checkpoint kinase): ExTRI2; PMID 34298017
- PTTG1 (PTTG1 regulator of sister chromatid separation, securin): ExTRI2; PMID 34277613
- CHEK2 (checkpoint kinase 2): ExTRI2; PMID 20962588
- CD248 (CD248 molecule): ExTRI2; PMID 11885594
- PTHLH (parathyroid hormone like hormone): ExTRI2; PMID 34298017

Targets with no sign in the literature, given a positive sign by the database's default rules (6):
- CENPA (centromere protein A): ExTRI2; PMID 30726152
- PLRG1 (pleiotropic regulator 1): TRRUST; PMID 11544257
- PRCC (proline rich mitotic checkpoint control factor): ExTRI2; PMID 11313942
- SNW1 (SNW domain containing 1): ExTRI2; PMID 34918006
- SOD1 (superoxide dismutase 1): ExTRI2; PMID 34918006
- VCP (valosin containing protein): ExTRI2; PMID 34918006
